Pentose phosphate pathway in Burkholderia orbicola (strain MC0-3)

Class: Carbohydrate degradation

Sub-pathway: D-ribose 5-phosphate from D-ribulose 5-phosphate (non-oxidative stage)
Step 1 of 1: Ribose-5-phosphate isomerase A, gene rpiA (Bcenmc03_1525), UniProt B1K0R9, EC 5.3.1.6
  aldehydo-D-ribose 5-phosphate = D-ribulose 5-phosphate [RHEA:14657]
  Function: Catalyzes the reversible conversion of ribose-5-phosphate to ribulose 5-phosphate.
  Evidence for the pathway: by sequence model

Sub-pathway: D-glyceraldehyde 3-phosphate and beta-D-fructose 6-phosphate from D-ribose 5-phosphate and D-xylulose 5-phosphate (non-oxidative stage)
Step 2 of 3: Transaldolase, gene tal (Bcenmc03_2358), UniProt B1JW82, EC 2.2.1.2
  D-sedoheptulose 7-phosphate + D-glyceraldehyde 3-phosphate = D-erythrose 4-phosphate + beta-D-fructose 6-phosphate [RHEA:17053]
  Location: Cytoplasm
  Evidence for the pathway: by sequence model
